3-Demethylubiquinone-9 (cpd02064) in ModelSEED biochemistry

formula C53H79O4, charge -1, mass 779.0; SMILES COC1=C([O-])C(=O)C(C)=C(C/C=C(\C)CC/C=C(\C)CC/C=C(\C)CC/C=C(\C)CC/C=C(\C)CC/C=C(\C)CC/C=C(\C)CC/C=C(\C)CCC=C(C)C)C1=O; InChIKey YFPCPZJYSKOLNK-NSCWJZNLSA-M

KEGG C03226

Formed in:
- O2 + 2-nonaprenyl-3-methyl-6-methoxy-1,4-benzoquinone => 3-Demethylubiquinone-9 (rxn12880)
Consumed in:
- S-Adenosyl-L-methionine + 3-Demethylubiquinone-9 <=> S-Adenosyl-homocysteine + Ubiquinone-9 (rxn05003, EC 2.1.1.64)
- S-Adenosyl-L-methionine + 3-Demethylubiquinone-9 => S-Adenosyl-homocysteine + Ubiquinol-6 (rxn12878)